Cell type: Protophloem_sieve_element, metaphloem_sieve_element, phloem_seive_element_precursors, procambial_meristem, seedling
Species: Zea mays
Database: GreenCells
Tissue: seedling

Published markers (3):
- Zm00001d016735:  -; https://doi.org/10.1016/j.cell.2021.04.014
- Zm00001d025369:  -; https://doi.org/10.1016/j.cell.2021.04.014
- Zm00001d003754:  -; https://doi.org/10.1016/j.cell.2021.04.014
